MNXR193051: 3-dehydro-bile acid Delta(4,6)-reductase

Reaction: NADH (MNXM10) + (R)-4-((8S,9S,10R,13R,14S,17R)-10,13-dimethyl-3-oxo-2,3,6,7,8,9,10,11,12,13,14,15,16,17-tetradecahydro-1H-cyclopenta[a]phenanthren-17-yl)pentanoic acid (MNXM28791) = 3-oxo-5beta-cholan-24-oate (MNXM734585) + NAD(+) (MNXM8)
Mass and charge balanced.
Compounds:
- NADH (MNXM10; chebi:57945), C21H27N7O14P2, charge -2, SMILES NC(=O)C1=CN([C@@H]2O[C@H](COP(=O)([O-])OP(=O)([O-])OC[C@H]3O[C@@H](N4C=NC5=C4N=CN=C5N)[C@H](O)[C@@H]3O)[C@@H](O)[C@H]2O)C=CC1
- (R)-4-((8S,9S,10R,13R,14S,17R)-10,13-dimethyl-3-oxo-2,3,6,7,8,9,10,11,12,13,14,15,16,17-tetradecahydro-1H-cyclopenta[a]phenanthren-17-yl)pentanoic acid (MNXM28791; chebi:176827), C24H36O3, charge 0, SMILES C[C@H](CCC(=O)O)[C@H]1CC[C@H]2[C@@H]3CCC4=CC(=O)CC[C@]4(C)[C@H]3CC[C@]12C
- 3-oxo-5beta-cholan-24-oate (MNXM734585; chebi:11867), C24H37O3, charge -1, SMILES C[C@H](CCC(=O)[O-])[C@H]1CC[C@H]2[C@@H]3CC[C@@H]4CC(=O)CC[C@]4(C)[C@H]3CC[C@]12C
- NAD(+) (MNXM8; chebi:57540), C21H26N7O14P2, charge -1, SMILES NC(=O)C1=CC=C[N+]([C@@H]2O[C@H](COP(=O)([O-])OP(=O)([O-])OC[C@H]3O[C@@H](N4C=NC5=C4N=CN=C5N)[C@H](O)[C@@H]3O)[C@@H](O)[C@H]2O)=C1
EC numbers: 1.3.1.114 (3-dehydro-bile acid Delta(4,6)-reductase)

The same reaction in each source database:
- MetaCyc RXN-21341: 3-dehydrolithocholate + NAD+ <= 3-oxochol-4-en-24-oate + NADH + H+
